Relations of Homo sapiens GALNT9 in HumanCyc, through Pathway Commons
These relations were computed from reaction records, so a cited paper may support only one of the underlying steps.

GALNT9 catalyses a step that follows the step catalysed by CDC14A; CDC14B; CDC14C; CDKN3; CHP1; CTDNEP1; CTDP1; CTDSP1; CTDSP2; DUSP1; DUSP10; DUSP12; DUSP13A; DUSP13B; DUSP14; DUSP15; DUSP16; DUSP18; DUSP19; DUSP2; DUSP21; DUSP22; DUSP23; DUSP26; DUSP28.
GALNT9 catalyses a step that follows the step catalysed by DUSP29; DUSP3; DUSP4; DUSP5; DUSP6; DUSP7; DUSP8; DUSP9; EPM2A; GALE [PMID 15175331]; ILKAP; OGA [PMID 11788610]; PHLPP1; PHLPP2; PPEF1; PPEF2; PPM1A; PPM1B; PPM1D; PPM1E; PPM1F; PPM1G; PPM1H; PPM1J; PPM1K.
GALNT9 catalyses a step that follows the step catalysed by PPM1L; PPM1M; PPM1N; PPP1CA; PPP1CC; PPP1R10; PPP1R1C; PPP1R2C; PPP1R2P1; PPP1R3B; PPP1R3C; PPP1R3D; PPP1R7; PPP2CA; PPP2R1A; PPP2R5C; PPP3CA; PPP3CB; PPP3CC; PPP3R2; PPP4C; PPP4R1L; PPP4R2; PPP5C; PPP6C.
GALNT9 catalyses a step that follows the step catalysed by PPTC7; PTEN [PMID 9256433]; PTPMT1; SSH1; SSH2; SSH3; SSU72; UBLCP1; UGT2A1.
GALNT9 catalyses a step that precedes the step catalysed by NME1 [PMID 9924799]; NME2 [PMID 9924799]; NME2P1; NME3; NME4 [PMID 9098850]; NME5; NME6; NME7; RRM1 [PMID 16376858]; RRM2 [PMID 16376858]; RRM2B.
GALNT9 controls consumption of UDP-N-acetyl-alpha-D-galactosamine(2-).
GALNT9 controls production of UDP(3-) [PMID 9295285, 9394011, 9765313, 10767557, 12417297, 12507512 and 3 more].